Regulator: (RS)-Ppcc
Type: chemical
Organism: Homo sapiens
Identifier: CID:16726095

Targets:
- (RS)-Ppcc (chemical) up-regulates the activity of SIGMAR1 by chemical activation. PMID 17328523